IRS4 (SGD:S000001727)
GO-CAM causal activity model. Organism: Saccharomyces cerevisiae S288C.

Annotated activities:
- IRS4 acts in autophagy [genetic interaction: PMID 18298591]
- IRS4 acts in rDNA heterochromatin formation [mutant phenotype: PMID 10082585]
- IRS4 acts in fungal-type cell wall organization [genetic interaction: PMID 15265867]
- IRS4 has no recorded molecular function [no data found: GO_REF:0000015]
Other statements:
- IRS4 (located in mitochondrion) [high throughput direct assay: PMID 14576278]
- IRS4 (located in phagophore assembly site) [direct assay: PMID 18298591]